Reaction: 1,2-Diacyl-sn-glycerol(14:0/16:0) + Digalactosyl-diacylglycerol(18:1(9Z)/16:2(9Z,12Z)) = 1,2-Diacyl-3-O-galactosyl-sn-glycerol(14:0/16:0) + 1,2-Diacyl-3-O-galactosyl-sn-glycerol(18:1(9Z)/16:2(9Z,12Z))
Not balanced or not checked.
Compounds:
- 1,2-Diacyl-sn-glycerol(14:0/16:0) (MNXM1091498; biggM:12dgr140160)
- Digalactosyl-diacylglycerol(18:1(9Z)/16:2(9Z,12Z)) (MNXM1092841; biggM:dgdg1819Z162n4)
- 1,2-Diacyl-3-O-galactosyl-sn-glycerol(14:0/16:0) (MNXM1093362; biggM:mgdg140160)
- 1,2-Diacyl-3-O-galactosyl-sn-glycerol(18:1(9Z)/16:2(9Z,12Z)) (MNXM1093374; biggM:mgdg1819Z162n4)

The same reaction in each source database:
- BiGG: 1,2-Diacyl-sn-glycerol(14:0/16:0) + Digalactosyl-diacylglycerol(18:1(9Z)/16:2(9Z,12Z)) = 1,2-Diacyl-3-O-galactosyl-sn-glycerol(14:0/16:0) + 1,2-Diacyl-3-O-galactosyl-sn-glycerol(18:1(9Z)/16:2(9Z,12Z))

Names: Galactolipid galactosyltransferase(18:1(9Z)/16:2(9Z,12Z))

Source identifiers: BiGG GGGT_OLE_HDDE_1_h
MetaNetX MNXR157689
